bromotriethylstannane
Rattus norvegicus, Comparative Toxicogenomics Database, MeSH C026405

Bromotriethylstannane results in increased activity of protein:
- Hat1 (PMID 15603928)
